FGFR2: pathway-derived functional interactions
Reactome functional interaction network. Organism: Homo sapiens.

FGFR2 acts on [activation, catalysis] HRAS, KRAS, NRAS.
FGFR2 acts on [catalysis, same complex, shared input] RPS27A, UBA52, UBB, UBC.
FGFR2 acts on [catalysis] AKT1, AKT2, AKT3, PRKCE, PRKCG, PRKCI, PRKCQ.
FGFR2 acts on and is acted on by [activation, catalysis, same complex, shared input] FGF10, FGF2, FGF22, FGF7.
FGFR2 acts on and is acted on by [catalysis, same complex, shared input] FGF1, FGF16, FGF17, FGF18, FGF20, FGF23, FGF3, FGF4, FGF5, FGF6, FGF8, FGF9, FRS2.
FGFR2 inhibits (-) [inhibition] SPRY2.
FGFR2 is acted on by [activation] FGFBP1, IL1RAP, IL1RL1, IL33, IRAK1, IRAK4, MYD88, TRAF6.
FGFR2 is acted on by [catalysis] FGF13, MAPK1, MAPK3.
FGFR2 is acted on by [expression control] CEBPB, EP300, FOXA1, FOXA2, HDAC2, HNF4A, HNF4G.
FGFR2 is functionally linked, without direction, to [same complex, shared input] CBL, FRS3, GAB1, GRB2, NCAM1, PIK3CA, PIK3CB, PIK3R1, PLCG1, PTPN11, RASA1, SHC1, SHC3, SOS1, SOS2.
FGFR2 is functionally linked, without direction, to [same complex] PIK3R2, SSH1.
FGFR2 is functionally linked, without direction, to [shared input] PAK4.